EC 3.4.19.11: gamma-D-glutamyl-meso-diaminopimelate peptidase (BRENDA)
Reaction: Hydrolysis of gamma-D-glutamyl bonds to the L-terminus (position 7) of meso-diaminopimelic acid (meso-A2pm) in 7-(L-Ala-gamma-D-Glu)-meso-A2pm and 7-(L-Ala-gamma-D-Glu)-7-(D-Ala)-meso-A2pm. It is required that the D-terminal amino and carboxy groups of meso-A2pm are unsubstituted
Class: Hydrolases > Acting on peptide bonds (peptidases) > Omega peptidases
Synonyms: endopeptidase I, Peptidase, gamma-D-glutamyldiaminopimelate endo-, gamma-D-Glutamyl-L-meso-diaminopimelate peptidoglycan hydrolase, gamma-Glutamyl-L-meso-diaminopimelyl endopeptidase, gamma-D-Glutamyl-meso-diaminopimelate endopeptidase, gamma-D-Glutamyl-meso-D-aminopimelic endopeptidase, gamma-D-Glutamyl-meso-diaminopimelic endopeptidase, gamma-D-Glutamyl-meso-diaminopimelic peptidoglycan hydrolase, Hydrolase, gamma-D-glutamyl-(L)-meso-diaminopimelate peptidoglycan

Protein in Lysinibacillus sphaericus: NCTC 9602 [Arminjon 1977, Hourdou 1993, Garnier 1985, Morel 1986, Baji-Kourda 1989, Garnier 1984]
Substrates and products in Lysinibacillus sphaericus: hydrolysis of substrates containing D-Glu-meso-diaminopimelic-acid with free omega-NH2 and omega-COOH groups, the presence or absence of an alpha-amide group on glutamic acid, the second residue of peptides, has no influence on the specificity. N-Substitution of N-terminal L-Ala does not modify the enzymic specificity. An amide group on glutamic acid gives an decrease of 80% of activity [Arminjon 1977]; N-Acetylmuramoyl-L-Ala-D-Glu-(L)-meso-diaminopimelic acid-(L)-D-Ala + H2O -> N-Acetylmuramoyl-L-Ala-D-Glu + meso-diaminopimelic acid-(L)-D-Ala (best substrate) [Arminjon 1977]; N-Acetylmuramoyl-L-Ala-gamma-D-Glu-(L)-meso-diaminopimelic acid-(L)-D-Ala + H2O -> N-Acetylmuramoyl-L-Ala-gamma-D-Glu + meso-diaminopimelic acid-(L)-D-Ala [Hourdou 1993, Garnier 1985, Baji-Kourda 1989]; N-Acetylglucosamine-N-acetylmuramoyl-L-Ala-D-Glu-[-(L)-meso-diaminopimelic acid-D-Ala]NH2 + H2O -> ? [Morel 1986]
Metals and ions in Lysinibacillus sphaericus: Zn2+ (zinc enzyme) [Hourdou 1993, Garnier 1985]; Zn2+ (zinc-binding triad His69-Glu72-His196) [Hourdou 1993, Garnier 1985]; Zn2+ (the enzyme contains one equivalent Zn2+ per mol of protein) [Hourdou 1993]; Co2+ (activates apoenzyme, maximal activation at 0.0002 mM) [Garnier 1985]; Mn2+ (activates apoenzyme, maximal activation at 0.0001 mM) [Garnier 1985]; Zn2+ (activates apoenzyme) [Garnier 1985]; Zn2+ (maximal activation at 0.0002 mM) [Garnier 1985]
Activators (+) in Lysinibacillus sphaericus: Detergents (enhance activity) [Hourdou 1993]
Inhibitors (-) in Lysinibacillus sphaericus: DD-Diaminopimelic acid isomers [Arminjon 1977]; Dicarboxylic D-amino acids (inhibition is a function of length, maximum at n=4) [Arminjon 1977]; meso-diaminopimelic acid isomers [Arminjon 1977]; EDTA (reactivation by zinc, cobalt and manganese ions) [Garnier 1985]; o-phenanthroline (reactivation by zinc, cobalt and manganese ions) [Garnier 1985]
KM in Lysinibacillus sphaericus: 0.33 mM for N-acetylmuramoyl-L-Ala-D-Glu-(L)-meso-diaminopimelic acid-(L)-D-Ala [Arminjon 1977]; 1.99 mM for N-acetylglucosamine-N-acetylmuramoyl-L-Ala-D-Glu-[-(L)-meso-diaminopimelic acid-D-Ala]NH2 (immobilized enzyme) [Arminjon 1977]; 4.34 mM for N-acetylglucosamine-N-acetylmuramoyl-L-Ala-D-Glu-[-(L)-meso-diaminopimelic acid-D-Ala]NH2 (native enzyme) [Hourdou 1993]; 0.57 mM for N-acetylmuramoyl-L-Ala-gamma-D-Glu-(L)-meso-diaminopimelic acid-(L)-D-Ala (enzyme from sporulation medium) [Garnier 1985, Baji-Kourda 1989]; 0.8 mM for N-acetylmuramoyl-L-Ala-gamma-D-Glu-(L)-meso-diaminopimelic acid-(L)-D-Ala (enzyme from spores) [Baji-Kourda 1989]
Specific activity in Lysinibacillus sphaericus: 3.9 µmol/min/mg [Hourdou 1993]; 8 µmol/min/mg (enzyme from sporulation medium) [Baji-Kourda 1989]; 13.9 µmol/min/mg (enzyme from spores) [Baji-Kourda 1989]
Localisation in Lysinibacillus sphaericus: membrane (bound) [Arminjon 1977]; spore wall [Hourdou 1993]; extracellular [Garnier 1985, Baji-Kourda 1989]
Source tissue in Lysinibacillus sphaericus: culture medium (sporulation medium) [Baji-Kourda 1989]; spore [Baji-Kourda 1989]
Subunits in Lysinibacillus sphaericus: x * 45000, Bacillus sphaericus, SDS-PAGE [Hourdou 1993]; in the absence of SDS, the enzyme aggregates to an enzymatically active dimer (MW 90000) which could be the native form of the enzyme [Garnier 1984]
Molecular weight in Lysinibacillus sphaericus: 45000 Da (x * 45000, Bacillus sphaericus, SDS-PAGE) [Hourdou 1993]
pH optimum in Lysinibacillus sphaericus: pI: 5.4 [Garnier 1985, Baji-Kourda 1989]; 8 (native and immobilized enzyme) [Morel 1986]
Temperature optimum in Lysinibacillus sphaericus: 37 °C (assay at) [Hourdou 1993]
Thermal stability in Lysinibacillus sphaericus: 37 °C (stable for 45 days) [Garnier 1985]; 55 °C (10 min, 2% loss of activity) [Garnier 1985]; 65 °C (10 min, 3% loss of activity) [Garnier 1985]; 75 °C (10 min, 13% loss of activity) [Garnier 1985]; 80 °C [Garnier 1985]; 85 °C (10 min, 88% loss of activity) [Garnier 1985]; 95 °C (10 min, 99% loss of activity) [Garnier 1985]; 75 °C (inactivation temperature of immobilized enzyme) [Morel 1986]; 80 °C (inactivation temperature of native enzyme) [Morel 1986]
Storage in Lysinibacillus sphaericus: -20°C, stable for months [Baji-Kourda 1989]

Substrates and products in Lysinibacillus sphaericus 9602: hydrolysis of substrates containing D-Glu-meso-diaminopimelic-acid with free omega-NH2 and omega-COOH groups, the presence or absence of an alpha-amide group on glutamic acid, the second residue of peptides, has no influence on the specificity. N-Substitution of N-terminal L-Ala does not modify the enzymic specificity. An amide group on glutamic acid gives an decrease of 80% of activity [Arminjon 1977]; N-Acetylmuramoyl-L-Ala-D-Glu-(L)-meso-diaminopimelic acid-(L)-D-Ala + H2O -> N-Acetylmuramoyl-L-Ala-D-Glu + meso-diaminopimelic acid-(L)-D-Ala (best substrate) [Arminjon 1977]

References:
[Arminjon 1977] Arminjon, F.; Guinand, M.; Vacheron, M.J.; Michel, G. Specificity profiles of the membrane-bound gamma-D-glutamyl-(L)meso-diaminopimelateendopeptidase and LD-carboxypeptidase from Bacillus sphaericus 9602 (1977), Eur. J. Biochem., 73, 557-565.
[Hourdou 1993] Hourdou, M.L.; Guinand, M.; Vacheron, M.J.; Michel, G.; Denoroy, L.; Duez, C.; Englebert, S.; Joris, B.; Weber, G.; Ghuysen, J.M. Characterization of the sporulation-related gamma-D-glutamyl-(L)meso-diaminopimelic-acid-hydrolysing peptidase I of Bacillus sphaericus NCTC 9602 as a member of the metallo(zinc) carboxypeptidase A family. Modular design of the protein (1993), Biochem. J., 292, 563-570.
[Garnier 1985] Garnier, M.; Vacheron, M.J.; Guinand, M.; Michel, G. Purification and partial characterization of the extracellular gamma-D-glutamyl-(L)meso-diaminopimelate endopeptidase I, from Bacillus sphaericus NCTC 9602 (1985), Eur. J. Biochem., 148, 539-543.
[Morel 1986] Morel, P.; Guinand, M.; Vacheron, M.J.; Michel, G. Biologically active glycopeptides from Actinomadura R 39. II. Continuous preparation of glycodipeptides with immobilized endopeptidase I from Bacillus sphaericus NCTC 9602 (1986), Biotechnol. Appl. Biochem., 8, 414-422.
[Baji-Kourda 1989] Baji-Kourda, F.; Guinand, M.; Vacheron, M.J.; Michel, G. An improved preparation of purified gamma-D-glutamyl-(L)meso-diaminopimelate endopeptidase I from Bacillus sphaericus 9602 (1989), Biotechnol. Appl. Biochem., 11, 169-175.
[Garnier 1984] Garnier, M.; Vacheron, M.J.; Pellon, G.; Guinand, M.; Michel, G. Influence of heat and sodium dodecyl sulfate on the endopeptidase I from Bacillus sphaericus 9602 (1984), Biochem. Biophys. Res. Commun., 120, 448-453.